Relations of Homo sapiens LIAS in Comparative Toxicogenomics Database, through Pathway Commons
Pathway Commons computed the links between genes from records about chemicals. Many just mean that two genes share a chemical or a treatment in the cited papers.

LIAS has its expression controlled by INS [PMID 28628672]; PPARA [PMID 19710929].
LIAS is affected by 3-isobutyl-1-methyl-7H-xanthine [PMID 28628672]; CGP 52608 [PMID 28238834]; N(alpha)-methyl-L-tryptophan [PMID 31054353]; acrylamide [PMID 32763439]; all-trans-retinoic acid [PMID 33167477]; atrazine [PMID 22378314]; bisphenol A [PMID 28628672, 29275510, 30816183, 32528016]; bisphenol F [PMID 28628672]; cisplatin [PMID 27392435]; dexamethasone [PMID 28628672]; indometacin [PMID 28628672]; paracetamol [PMID 21420995]; perfluorononanoic acid [PMID 32588087]; pirinixic acid [PMID 19710929]; silicon dioxide [PMID 25351596]; thapsigargin [PMID 22378314]; tunicamycin [PMID 22378314]; valproic acid [PMID 29154799].
LIAS is in a complex with RORA.